Actin filament organization
Parkinson's Disease Map. Organism: Homo sapiens.

Reactions and influences:
- LRRK2 {knock-out} [neuron] activates neurite outgrowth [neuron] (PMID 23646112, 19890007, 21057624)
- filamentous actin {ADP} [neuron] => cofilin (CFL1:CFL2) {active}:globular actin {ADP} [neuron] (catalysed by cofilin (CFL1:CFL2) {active} [neuron], actin filament severing [neuron]; PMID 12700767, 23778968)
- cofilin (CFL1:CFL2) {active}:globular actin {ADP} [neuron] => cofilin (CFL2 {phosphorylated at S3}:CFL1 {phosphorylated at S3}) [neuron] (catalysed by LIMK1 {phosphorylated, active} [neuron], LIMK2 {phosphorylated, active} [neuron]; PMID 25374504, 23778968)
- cofilin (CFL1:CFL2) {active}:globular actin {ADP} [neuron] => profilin (PFN2:PFN1):globular actin {ATP} [neuron] (catalysed by profilin (PFN2:PFN1) [neuron]; PMID 12700767, 23778968)
- cofilin (CFL2 {phosphorylated at S3}:CFL1 {phosphorylated at S3}) [neuron] => cofilin (CFL1:CFL2) {active} [neuron] (catalysed by slingshot protein phosphatase (SSH1:SSH3) [neuron]; PMID 23778968)
- cofilin (CFL1:CFL2) {active} [neuron] => cofilin (CFL1:CFL2) {active} [neuron] (PMID 12700767, 23778968)
- profilin (PFN2:PFN1):globular actin {ATP} [neuron] + ARP2/3 (ACTR2:ACTR3) [neuron] => filamentous actin {ADP} [neuron] (catalysed by actin nucleation [neuron], actin polymerisation [neuron], LRRK2 [neuron]; PMID 12700767, 23778968, 20876399)
- filamentous actin {ADP} [neuron] + ERM (EZR {phosphorylated}:RDX {phosphorylated}:MSN {phosphorylated}) {active} [neuron] => actin rich filopodia (filamentous actin {ADP}:ERM (EZR {phosphorylated}:RDX {phosphorylated}:MSN {phosphorylated}) {active}) [neuron] (PMID 19890007, 21057624)
- actin rich filopodia (filamentous actin {ADP}:ERM (EZR {phosphorylated}:RDX {phosphorylated}:MSN {phosphorylated}) {active}) [neuron] inhibits neurite outgrowth [neuron] (PMID 24655756, 19890007, 21057624)
- actin polymerisation [neuron] activates neurite outgrowth [neuron] (PMID 12700767, 20876399)
- ERM (MSN:RDX:EZR) [neuron] activates actin filament organization [neuron] (PMID 21057624)
- ERM (MSN:RDX:EZR) [neuron] => ERM (EZR {phosphorylated}:RDX {phosphorylated}:MSN {phosphorylated}) {active} [neuron] (catalysed by LRRK2 {mutated G2019S} [neuron], LRRK2 [neuron], ROCK2 [neuron], RHO Kinase [neuron]; PMID 25683353, 19890007, 17075902, 21057624, 17447891)
- LIMK2 {active} [neuron] => LIMK2 {phosphorylated, active} [neuron] (catalysed by ROCK2 [neuron]; PMID 25374504, 15864268)
- LIMK1 {active} [neuron] => LIMK1 {phosphorylated, active} [neuron] (catalysed by PAK6 {phosphorylated at T560, active} [neuron], ROCK2 [neuron]; PMID 25374504, 15864268, 26375402, 24832597)
- CDC42 [neuron] activates spine growth [neuron] (PMID 19497733)
- CDC42 [neuron] activates Wiskott-Aldrich syndrome proteins (WASF3:WASL:WASF1:WAS) [neuron] (PMID 17302440, 12700767)
- PAK6 [neuron] => PAK6 {phosphorylated at T560, active} [neuron] (catalysed by RAC1 [neuron], CDC42 [neuron], LRRK2 [neuron]; PMID 21454543, 26375402)
- ARP2/3 (ACTR2:ACTR3) [neuron] => ARP2/3 (ACTR2:ACTR3) [neuron] (catalysed by Wiskott-Aldrich syndrome proteins (WASF3:WASL:WASF1:WAS) [neuron]; PMID 12700767)
- PAK6 {phosphorylated at T560, active} [neuron] activates neurite outgrowth [neuron] (PMID 26375402)
- PLEC [neuron] + LRRK2 [neuron] => LRRK2:PLEC [neuron] (PMID 20876399)
- PLEC [neuron] => (degraded) (catalysed by Caspase-8 (CASP8 {p10 subunit}:CASP8 {p18 subunit}) {active} [neuron]; PMID 10891503)
- LRRK2:PLEC [neuron] activates actin filament organization [neuron] (PMID 20876399)
- LRRK2 {mutated G2019S} [neuron] activates LRRK2 [neuron] (PMID 26375402)
- LRRK2 {mutated G2019S} [neuron] inhibits LRRK2 [neuron] (PMID 21454543)
- LRRK2 {mutated G2019S} [neuron] inhibits neurite outgrowth [neuron] (PMID 21168496, 24655756, 26546614, 23646112, 19890007, 21057624, 22407749, 25830304)
- LRRK2 {mutated G2019S} [neuron] inhibits neurite outgrowth [neuron] (PMID 21168496, 24655756, 26546614, 23646112, 19890007, 21057624)
- LRRK2 [neuron] activates RAC1 [neuron] (PMID 21454543)
- RAC1 [neuron] inhibits LRRK2 {mutated G2019S} [neuron] (PMID 21454543)
- RAC1 [neuron] activates spine growth [neuron] (PMID 19497733)
- RAC1 [neuron] activates Wiskott-Aldrich syndrome proteins (WASF3:WASL:WASF1:WAS) [neuron] (PMID 17302440)

Genes: CASP8, LRRK2, PLEC, CFL1, CFL2, SSH1, SSH3, WASF3, WASL, WASF1, WAS, PFN2, PFN1, ACTR2, ACTR3, MSN, RDX, EZR, LIMK1, LIMK2, RHO, ROCK2, CDC42, PAK6, RAC1

Outcomes and processes: neurite outgrowth, actin nucleation, spine growth, actin filament severing, actin filament organization, actin polymerisation